ARHGEF1 (Rho guanine nucleotide exchange factor (GEF) 1)
Signalling relations curated in SPIKE. Organism: Homo sapiens.

- Member of: Activated 115Rho GEF (complex); ARHGEFs (family)
- Interacts with: SREBF2 (Y2H) [PMID 20936779]; GNA13 (IP) [PMID 16189514]; CD44 (IP) [PMID 16189514]; GBF1 (Y2H) [PMID 17145710]